N-myc-interactor
KEGG ortholog K28122
Symbol: NMI

Functional classification
KEGG Orthology (KO) > Not Included in Pathway or Brite > Unclassified: signaling and cellular processes > Signaling proteins

Genes in model organisms
Homo sapiens (human): NMI
Mus musculus (house mouse): Nmi
Rattus norvegicus (rat): Nmi
Danio rerio (zebrafish): nmi

References
Das A et al. Trim21 regulates Nmi-IFI35 complex-mediated inhibition of innate antiviral response. Virology 485:383-92 (2015) PMID:26342464
Hou J et al. N-Myc-Interacting Protein Negatively Regulates TNF-alpha-Induced NF-kappaB Transcriptional Activity by Sequestering NF-kappaB/p65 in the Cytoplasm. Sci Rep 7:14579 (2017) PMID:29109532
